yvcP regulon
Bacillus subtilis subsp. subtilis str. 168, Abasy Atlas

Regulator gene: BSU34720, two-component response regulator [PsdS] responding to lipid II-binding lantibiotics (nisin and gallidermin)

Activated targets (4):
- yvcP (BSU34720), transcriptional regulator: weak evidence
- yvcQ (BSU34710), sensor histidine kinase: weak evidence
- yvcR (BSU34700), ABC transporter ATP-binding protein: weak evidence
- yvcS (BSU34690), ABC transporter permease: weak evidence
